Ptgr3 (MGI:MGI:2444835)
GO-CAM causal activity model. Organism: Mus musculus.

Other statements:
- Ptgr3 (located in mitochondrion) [high throughput direct assay: PMID 18614015]